ACSL1 (Homo sapiens): relations recorded in HumanCyc
The pairs below are inferred automatically from reactions and complexes. Any citations are for those, not for the pair itself.

ACSL1 catalyses a step that follows the step catalysed by AANAT [PMID 1531127, 8661026, 10548543, 10722724, 13084583, 15292367 and 2 more]; ABHD5 [PMID 10548543]; ACAA1 [PMID 7649996, 7775433, 7923814, 8584017, 9568246, 9784915 and 12 more]; ACAT1 [PMID 676035, 8584017, 9784915, 10479480, 10548543, 10675551 and 2 more]; ACAT2 [PMID 1531127, 7911016, 8584017, 9380443, 9784915, 10479480 and 10 more]; ACOT12 [PMID 238571, 1531127, 2901103, 6109001, 10548543, 10843999 and 19 more]; ACOT8 [PMID 1121274, 3746130, 6378901, 9153233, 9784915, 10092594 and 17 more]; ACOT9 [PMID 10548543]; AGPAT1 [PMID 838734, 1531127, 9212163, 9461603, 10548543, 15292367 and 11 more]; AGPAT2 [PMID 1531127, 9212163, 9461603, 10548543, 15292367, 15367102 and 10 more]; AGPAT3 [PMID 9212163, 9461603, 10548543, 12925777, 15367102, 16495223 and 13 more]; AGPAT4 [PMID 1531127, 9212163, 9461603, 10548543, 15292367, 15367102 and 10 more]; AGPAT5 [PMID 1531127, 9212163, 9461603, 10548543, 15292367, 15367102 and 11 more]; AGPS [PMID 8186247, 10548543]; ALAS1 [PMID 2095458, 2263504, 9784915, 10479480, 10548543, 10675551 and 1 more]; ALAS2 [PMID 2095458, 2263504, 9784915, 10479480, 10548543, 10675551 and 1 more]; AWAT1 [PMID 7061494, 10548543, 15671038, 18024425, 20480548]; AWAT2 [PMID 10548543, 15220349, 15671038, 16106050, 17379924, 17681178 and 2 more]; BAAT [PMID 1531127, 2037576, 8034703, 9153233, 9784915, 10092594 and 21 more]; CERS1 [PMID 9872981, 10548543, 16100120, 16793762, 17379924, 17681178 and 9 more]; CERS2 [PMID 10548543, 16100120, 16793762, 17379924, 17681178, 18165233 and 9 more]; CERS3 [PMID 10548543, 16100120, 16793762, 17379924, 17681178, 18165233 and 9 more]; CERS4 [PMID 10548543, 12912983, 16100120, 16793762, 17379924, 17681178 and 9 more]; CERS5 [PMID 10548543, 16100120, 16793762, 17379924, 17681178, 18165233 and 8 more]; CERS6 [PMID 10548543, 15823095, 16100120, 16793762, 17379924, 17681178 and 10 more].
ACSL1 catalyses a step that follows the step catalysed by CES1 [PMID 9490062, 10548543]; CES2 [PMID 10548543]; CES4A [PMID 10548543]; CES5A [PMID 10548543]; CHAT [PMID 1339386, 1531127, 10548543, 10861222, 15292367, 17379924 and 1 more]; CLYBL [PMID 10548543, 24334609]; COASY [PMID 1531127, 10548543, 11923312, 11994049, 14514684, 15292367 and 2 more]; CPT1A [PMID 44, 1531127, 1988962, 3955080, 7551818, 7977144 and 43 more]; CPT1B [PMID 44, 1531127, 1988962, 3955080, 7551818, 7977144 and 42 more]; CPT1C [PMID 44, 1531127, 1988962, 3955080, 7551818, 7977144 and 33 more]; CPT2 [PMID 44, 1528846, 1531127, 1988962, 3955080, 7551818 and 38 more]; CRAT [PMID 3759988, 7654220, 7829107, 9784915, 10479480, 10548543 and 7 more]; CROT [PMID 2005, 7829107, 9784915, 10479480, 10486279, 10548543 and 7 more]; DGAT1 [PMID 1531127, 9756920, 10548543, 11481335, 11672446, 14521909 and 4 more]; DGAT2 [PMID 1531127, 9756920, 10548543, 11481335, 11672446, 14521909 and 4 more]; DLAT [PMID 2198287, 10548543]; ELOVL1 [PMID 7061494, 8609415, 9732298, 9784915, 10479480, 10548543 and 14 more]; ELOVL2 [PMID 1834642, 5411545, 7061494, 8609415, 8832760, 9704073 and 17 more]; ELOVL4 [PMID 1531127, 10548543, 11138005, 15189125, 15292367, 16036915 and 4 more]; FAAH [PMID 9122178, 9822713, 10548543]; FAAH2 [PMID 10548543, 17015445]; FAR1 [PMID 10548543, 15220348, 17379924, 17681178]; FAR2 [PMID 10548543, 15220348, 17379924, 17681178]; FASN [PMID 1531127, 2669958, 7567999, 9759482, 9784915, 10479480 and 13 more]; GCAT [PMID 2263504, 9784915, 10479480, 10548543, 10675551, 10712613 and 1 more].
ACSL1 catalyses a step that follows the step catalysed by GLYAT [PMID 657530, 3707752, 9784915, 10079066, 10479480, 10548543 and 4 more]; GLYATL1 [PMID 10548543]; GLYATL2 [PMID 10548543]; GNPAT [PMID 1531127, 8186247, 9459311, 9536089, 9784915, 10479480 and 9 more]; GNPNAT1 [PMID 1531127, 10548543, 15292367, 17379924, 17681178, 18675810]; GPAM [PMID 10548543, 17379924, 17681178, 18238778, 18718904, 19336658]; GPAT2 [PMID 10548543, 17379924, 17681178, 18238778, 18718904, 19336658]; GPAT3 [PMID 9212163, 9461603, 10548543, 15367102, 16495223, 16620771 and 8 more]; GPAT4 [PMID 1531127, 9212163, 9461603, 10548543, 15292367, 15367102 and 12 more]; HGSNAT [PMID 10548543]; HIBCH [PMID 1531127, 8824301, 10548543, 13457352, 15292367]; HMGCR [PMID 1531127, 1967820, 2991281, 6833883, 9784915, 10479480 and 7 more]; HMGCS1 [PMID 1358203, 1531127, 7913309, 10548543, 15292367, 17379924 and 1 more]; HMGCS2 [PMID 1358203, 1531127, 7893153, 9784915, 10479480, 10548543 and 3 more]; KAT2A [PMID 10548543, 29211711]; LCLAT1 [PMID 9212163, 9461603, 10548543, 15152008, 15367102, 16495223 and 10 more]; LPCAT1 [PMID 9212163, 9461603, 10548543, 15367102, 15485873, 16243729 and 14 more]; LPCAT2 [PMID 10548543, 16243729, 16704971, 16864775, 17182612, 17379924 and 4 more]; LPCAT3 [PMID 10548543, 16243729, 16704971, 16864775, 17182612, 17379924 and 7 more]; LPCAT4 [PMID 9212163, 9461603, 10548543, 15367102, 15485873, 16243729 and 17 more]; LRAT [PMID 10548543]; MBOAT1 [PMID 10548543, 17379924, 17681178, 18195019, 18287005, 18458083 and 3 more]; MBOAT2 [PMID 10548543, 16243729, 16704971, 16864775, 17182612, 17379924 and 7 more]; MBOAT7 [PMID 10548543, 17379924, 17681178, 18094042, 18772128]; MOGAT1 [PMID 1531127, 10548543, 12618427, 12824082, 14970677, 15292367 and 3 more].
ACSL1 catalyses a step that follows the step catalysed by MOGAT2 [PMID 1531127, 10548543, 12618427, 12824082, 14970677, 15292367 and 3 more]; MOGAT3 [PMID 10548543, 12618427, 12824082, 14970677, 17379924, 17681178 and 1 more]; NAA20 [PMID 10548543, 18570629]; NAA25 [PMID 10548543, 18570629]; NAAA [PMID 10431820, 10548543, 22040171]; NAGS [PMID 7126172, 8898873, 9784915, 10479480, 10548543, 10675551 and 3 more]; NAT1 [PMID 9024171, 10548543, 17379924, 17681178, 19842618]; NAT2 [PMID 9024171, 10548543, 17379924, 17681178, 19842618]; NAT8 [PMID 7061494, 10548543, 17425515, 18024425, 19011241, 20480548]; NMT1 [PMID 3006923, 7797518, 8124721, 8151761, 9353336, 9506952 and 4 more]; NMT2 [PMID 1548743, 3006923, 9353336, 9506952, 10548543, 11527981 and 3 more]; SAT1 [PMID 1531127, 1985966, 7873553, 8360194, 10548543, 12803540 and 4 more]; SAT2 [PMID 1531127, 10548543, 12803540, 15292367]; SOAT1 [PMID 1531127, 8049197, 8407899, 9020103, 9756920, 9784915 and 11 more]; SOAT2 [PMID 1531127, 8049197, 8407899, 9756920, 10438503, 10548543 and 6 more]; SPTLC1 [PMID 1531127, 9363775, 10548543, 10722674, 15292367, 17023427 and 12 more]; SPTLC2 [PMID 1531127, 9363775, 10548543, 10722674, 15292367, 17023427 and 12 more]; SPTLC3 [PMID 9363775, 10548543, 10722674, 17023427, 17331073, 17379924 and 10 more]; SPTSSA [PMID 9363775, 10548543, 10722674, 17023427, 17331073, 17379924 and 10 more].
ACSL1 catalyses a step that precedes the step catalysed by AK1 [PMID 1531127, 10548543, 15292367]; AK2 [PMID 195572, 5484814, 6182143, 8843353, 9434148, 9784915 and 7 more]; AK3 [PMID 9784915, 10479480, 10548543, 10675551, 11485571, 11707336]; AK4 [PMID 10548543]; AK5 [PMID 1531127, 9434148, 10215863, 10548543, 15292367]; AK7 [PMID 1531127, 10548543, 15292367]; AK8 [PMID 10548543]; AMPD1 [PMID 1400401, 1429593, 1531127, 2345176, 9857047, 10548543 and 3 more]; AMPD2 [PMID 1400401, 1429593, 1531127, 2345176, 7646062, 9857047 and 5 more]; AMPD3 [PMID 1400401, 1429593, 1531127, 2345176, 9857047, 10548543 and 3 more]; AWAT1 [PMID 10548543]; AWAT2 [PMID 10548543, 15220349, 15671038, 16106050, 17379924, 17681178 and 2 more]; CERS5 [PMID 10548543, 16100120]; CERS6 [PMID 10548543, 15823095, 25295788]; CPT1A [PMID 44, 1531127, 1988962, 3955080, 7551818, 7977144 and 41 more]; CPT1B [PMID 44, 1531127, 1988962, 3955080, 7551818, 7977144 and 41 more]; CPT1C [PMID 44, 1531127, 1988962, 3955080, 7551818, 7977144 and 32 more]; CPT2 [PMID 44, 1528846, 1531127, 1988962, 3955080, 7551818 and 38 more]; FAR1 [PMID 10548543, 15220348, 17379924, 17681178]; FAR2 [PMID 10548543, 15220348, 17379924, 17681178]; GNPAT [PMID 9536089, 10548543]; NT5C1A [PMID 8967393, 10548543, 11133996]; NT5C1B [PMID 10548543, 11690631, 12750059, 17379924, 17681178]; NT5C2 [PMID 1531127, 10548543, 11133996, 15292367]; NT5C3A [PMID 10548543].
ACSL1 catalyses a step that precedes the step catalysed by NT5E [PMID 10548543]; SOAT1 [PMID 9020103, 9857049, 10548543]; SOAT2 [PMID 9756920, 10548543]; SPTLC1 [PMID 1531127, 9363775, 10548543]; SPTLC2 [PMID 1531127, 9363775, 10548543]; SPTLC3 [PMID 9363775, 10548543]; SPTSSA [PMID 9363775, 10548543].